Organism: Homo sapiens

Receptors in cell-cell communication lists:
1. ADRB2 (Beta-2 adrenergic receptor): listed by LRdb, OmniPath ligrecextra
2. ERBB2 (Receptor tyrosine-protein kinase erbB-2): listed by LRdb, OmniPath ligrecextra; PMID 12239347
3. FGFR2 (Fibroblast growth factor receptor 2): listed by LRdb, OmniPath ligrecextra
4. LDLR (Low-density lipoprotein receptor): listed by LRdb, OmniPath ligrecextra
5. LRP2 (Low-density lipoprotein receptor-related protein 2): listed by LRdb, OmniPath ligrecextra
6. RIPK1 (Receptor-interacting serine/threonine-protein kinase 1): listed by LRdb, OmniPath ligrecextra; PMID 20577214
7. SMAD3 (SMAD family member 3): listed by LRdb, OmniPath ligrecextra
8. TGFBR1 (TGF-beta receptor type-1): listed by LRdb, OmniPath ligrecextra; PMID 15761153
9. TGFBR2 (TGF-beta receptor type-2): listed by LRdb, OmniPath ligrecextra
10. TLR4 (Toll-like receptor 4): listed by LRdb, OmniPath ligrecextra

Ligand: UBB
Protein name: Polyubiquitin-B